CKM complex
Type: complex
Organism: Homo sapiens
Identifier: SIGNOR-C406
Members: CCNC, CDK8, MED13L, MED12, MED13

Curated causal relations that act on it:
CCNC (Cyclin-C) is a component of CKM complex (complex).
  Evidence (PMID 23563140; Homo sapiens): The CDK8 kinase module (CKM) is a conserved, dissociable Mediator subcomplex whose component subunits were genetically linked to the RNA polymerase II (RNAPII) C-terminal domain (CTD) and individually recognized as transcriptional repressors before Mediator was identified as a pre-eminent complex in eukaryotic transcription regulation.

CDK8 (Cyclin-dependent kinase 8) is a component of CKM complex (complex).
  Evidence (PMID 23563140; Homo sapiens): The CDK8 kinase module (CKM) is a conserved, dissociable Mediator subcomplex whose component subunits were genetically linked to the RNA polymerase II (RNAPII) C-terminal domain (CTD) and individually recognized as transcriptional repressors before Mediator was identified as a pre-eminent complex in eukaryotic transcription regulation.

MED12 (Mediator of RNA polymerase II transcription subunit 12) is a component of CKM complex (complex).
  Evidence (PMID 23563140; Homo sapiens): The CDK8 kinase module (CKM) is a conserved, dissociable Mediator subcomplex whose component subunits were genetically linked to the RNA polymerase II (RNAPII) C-terminal domain (CTD) and individually recognized as transcriptional repressors before Mediator was identified as a pre-eminent complex in eukaryotic transcription regulation.

MED13 (Mediator of RNA polymerase II transcription subunit 13) is a component of CKM complex (complex).
  Evidence (PMID 23563140; Homo sapiens): The CDK8 kinase module (CKM) is a conserved, dissociable Mediator subcomplex whose component subunits were genetically linked to the RNA polymerase II (RNAPII) C-terminal domain (CTD) and individually recognized as transcriptional repressors before Mediator was identified as a pre-eminent complex in eukaryotic transcription regulation.

MED13L (Mediator of RNA polymerase II transcription subunit 13-like) is a component of CKM complex (complex).
  Evidence (PMID 23563140; Homo sapiens): The CDK8 kinase module (CKM) is a conserved, dissociable Mediator subcomplex whose component subunits were genetically linked to the RNA polymerase II (RNAPII) C-terminal domain (CTD) and individually recognized as transcriptional repressors before Mediator was identified as a pre-eminent complex in eukaryotic transcription regulation.